Cocaine degradation pathway (EAWAG Biocatalysis/Biodegradation Database)

Cocaine is an addictive, tropane alkaloid from the plant Erythroxylon coca. In addition, cocaine is a topical anesthetic, potent central nervous system stimulant, adrenergic blocking agent, and abused drug (Kutchan, 1995). Annual production of cocaine is on the order of 800 metric tons (U.S. NDIC, 2006).
In bacteria, cocaine breakdown is initiated by cocaine esterase, which creates ecgonine methyl ester and benzoate. Ecgonine methyl esterase cleaves ecgonine methyl ester into ecgonine and methanol. The ecgonine is then transformed to pseudoecgonine by pseudoecgonine epimerase. Pseudoecgonyl-CoA synthase adds coenzyme A to pseudoecgonine to make pseudoecgonyl-CoA, which is subsequently metabolized to CO2, possibly in a manner similar to tropine in the atropine pathway (Lister et al., 1996).

Reactions in order from the starting compound:
1. cocaine esterase (EC 3.1.1.84): Cocaine + H2O => Benzoate + Ecgonine methyl ester; rule bt0024: Ester to Alcohol + Carboxylate; reference: Bresler MM, Rosser SJ, Basran A, Bruce NC. Appl Environ Microbiol (2000) 66(3): 904-8.
2. ecgonine methyl esterase (EC 3.1.1.-): Ecgonine methyl ester + H2O => Methanol + Ecgonine; rule bt0024: Ester to Alcohol + Carboxylate; reference: Lister DL, Sproule RF, Britt AJ, Lowe CR, Bruce NC. Appl Environ Microbiol (1996) 62(1): 94-9.
3. ecgonine epimerase (EC 5.1.-.-): Ecgonine => Pseudoecgonine; reference: Lister DL, Sproule RF, Britt AJ, Lowe CR, Bruce NC. Appl Environ Microbiol (1996) 62(1): 94-9.
4. pseudoecgonyl-CoA synthase (EC 6.2.1.-): Pseudoecgonine + CoA + ATP => Pseudoecgonyl-CoA + ADP + PPi; reference: Lister DL, Sproule RF, Britt AJ, Lowe CR, Bruce NC. Appl Environ Microbiol (1996) 62(1): 94-9.
5. no enzyme named: Pseudoecgonyl-CoA => Carbon Dioxide; reference: Lister DL, Sproule RF, Britt AJ, Lowe CR, Bruce NC. Appl Environ Microbiol (1996) 62(1): 94-9.

Text map:
           Cocaine
 Stenotrophomonas maltophilia
     Rhodococcus sp. MB1
    Delftia acidovorans MBLF
              |
              |
              | cocaine esterase
              |
              |
              v
     Ecognine methyl ester  +  Benzoate --------------------> to the Benzoate Pathway
  Pseudomonas fluorescens MBER
              |
              |
              |
              | ecgonine methyl ester esterase
              |
              |
              v
           Ecgonine  +  Methanol --------------------> to the C1 Metabolic Pathway
              |
              |
              |
              | ecgonine epimerase
              |
              |
              v
        Pseudoecgonine
              |
              |
              |
              | pseudoecgonyl-CoA synthetase
              |
              |
              v
       Pseudoecgonyl-CoA
              |
              |
              v
              |
              | A
              |
              v
             CO2